Cadmium
Jaculus orientalis, Comparative Toxicogenomics Database, MeSH D002104

Cadmium results in decreased activity of protein:
- GPD1 (PMID 11952153)
